Pathway figure: Targeting cancer vulnerabilities with high-dose vitamin C
Paper: Targeting cancer vulnerabilities with high-dose vitamin C. Bryan Ngo, et al. Nat Rev Cancer. ;19(5):271-282. PMC6526932, F2

Caption: Catalysed by DNA methyltransferases (DNMTs), DNA methylation occurs at the carbon-5 position of cytosine. Intracellular ascorbate influences the DNA methylation landscape by enhancing the enzymatic activity of ten-eleven translocation enzymes (TETs), which actively remove cytosine methylation marks through a series of oxidation reactions dependent on oxygen, α-ketoglutarate (αKG), Fe2+ and ascorbate on the basis of its function as an αKG-dependent dioxygenase (αKGDD),. TETs first convert 5-methylcytosine (5mC) to 5-hydroxymethyl-cytosine (5hmC). In the next two steps, 5hmC is further oxidized to 5-formylcytosine (5fC) and 5-carboxylcytosine (5CaC). Subsequently, 5fC and 5CaC are converted to cytosine by the base excision repair pathway enzyme, thymine DNA glycosylase. By promoting the recycling of Fe3+ to Fe2+, ascorbate ensures that TETs are constantly active. DHA, dehydroascorbic acid.
